MNXR131310: carboxylesterase

Reaction: 5'-L-Valyl-floxuridine (MNXM166509) + H2O (WATER) = L-valine (MNXM199) + floxuridine (MNXM6122)
Not balanced or not checked.
Compounds:
- 5'-L-Valyl-floxuridine (MNXM166509; sabiorkM:27710)
- H2O (WATER; mnx:WATER), H2O, charge 0, SMILES [H]O[H]
- L-valine (MNXM199; chebi:57762), C5H11NO2, charge 0, SMILES CC(C)[C@H]([NH3+])C(=O)[O-]
- floxuridine (MNXM6122; chebi:60761), C9H11FN2O5, charge 0, SMILES O=C1NC(=O)N([C@H]2C[C@H](O)[C@@H](CO)O2)C=C1F
EC numbers: 3.1.1.1 (carboxylesterase); 3.1.1.43 (alpha-amino-acid esterase)

The same reaction in each source database:
- SABIO-RK 12420: H2O + 5'-L-Valyl-floxuridine = L-Valine + 5-Fluorodeoxyuridine
